One subsystem of OptFlux repository model iOD907, a genome-scale metabolic model of Kluyveromyces lactis NRRL Y-1140: 1 reaction and 1 gene.

reaction | equation | compartment | EC | gene rule | PMID
R00178 C3 (S-Adenosyl-L-methionine+H+=>S-Adenosylmethioninamine+CO2) | C00080 H+ + C00019 S-Adenosyl-L-methionine -> C01137 S-Adenosylmethioninamine + C00011 CO2 | cytoplasmic | 4.1.1.50 | SPE2_KLULA_KLLA0C14410g | -

Subsystem: Arginine and proline metabolism and Cysteine and methionine metabolism